# Interleukin inhibitor
KEGG drug group DG02019

Class
Immunological agent

Members
D03639  Daclizumab (USAN/INN)
D03058  Basiliximab (USAN/INN); Basiliximab (genetical recombination) (JAN)  <JP/US>
D02934  Anakinra (USAN/INN); Anakinra (genetical recombination) (JAN)  <US>
D06635  Rilonacept (USAN/INN)  <US>
D09214  Ustekinumab (USAN/INN); Ustekinumab (genetical recombination) (JAN); Ustekinumab (genetical recombination) [Ustekinumab biosimilar 1] (JAN); Ustekinumab (genetical recombination) [Ustekinumab biosimilar 2] (JAN); Ustekinumab (genetical recombination) [Ustekinumab biosimilar 3] (JAN); Ustekinumab (genetical recombination) [Ustekinumab biosimilar 4] (JAN)  <JP/US>
D02596  Tocilizumab (USAN/INN); Tocilizumab (genetical recombination) (JAN); Tocilizumab (genetical recombination) [Tocilizumab biosimilar 1] (JAN)  <JP/US>
D09315  Canakinumab (USAN/INN); Canakinumab (genetical recombination) (JAN)  <JP/US>
D09588  Briakinumab (USAN/INN)
D09967  Secukinumab (USAN/INN); Secukinumab (genetical recombination) (JAN)  <JP/US>
D09669  Siltuximab (USAN/INN)  <US>
D10061  Brodalumab (USAN); Brodalumab (genetical recombination) (JAN)  <JP/US>
D10071  Ixekizumab (USAN); Ixekizumab (genetical recombination) (JAN)  <JP/US>
D10161  Sarilumab (USAN); Sarilumab (genetical receombination) (JAN)  <JP/US>
D10080  Sirukumab (USAN); Sirukumab (genetical recombination) (JAN)
D10438  Guselkumab (USAN/INN); Guselkumab (genetical recombination) (JAN)  <JP/US>
D10400  Tildrakizumab (USAN); Tildrakizumab (genetical recombination) (JAN)  <JP/US>
D11052  Risankizumab (USAN/INN); Risankizumab (genetical recombination) (JAN)  <JP/US>
D11079  Satralizumab (USAN/INN); Satralizumab (genetical recombination) (JAN)  <JP/US>
D11550  Bimekizumab (USAN/INN); Bimekizumab (genetical recombination) (JAN)  <JP/US>
D12066  Spesolimab (USAN/INN); Spesolimab (genetical recombination) (JAN)  <JP/US>
D12487  Olokizumab (INN)
D11123  Mirikizumab (USAN/INN); Mirikizumab (genetical recombination) (JAN)  <JP/US>
D12748  Levilimab (INN)
D09190  Anti-human thymocyte immunoglobulin, rabbit (JAN)  <JP/US>
D01583  Pirfenidone (JAN/USAN/INN)  <JP/US>
D08985  Reslizumab (USAN)  <US>
D04923  Mepolizumab (USAN/INN); Mepolizumab (genetical recombination) (JAN)  <JP/US>
D09874  Benralizumab (USAN/INN); Benralizumab (genetical recombination) (JAN)  <JP/US>
D10354  Dupilumab (USAN/INN); Dupilumab (genetical recombination) (JAN)  <JP/US>
D09979  Tralokinumab (USAN/INN); Tralokinumab (genetical recombination) (JAN)  <JP/US>
D09633  Lebrikizumab (USAN/INN); Lebrikizumab (genetical recombination) (JAN)  <JP/US>
D11080  Nemolizumab (USAN/INN); Nemolizumab (genetical recombination) (JAN)  <JP/US>
D04748  Lisofylline (USAN/INN)
D06556  Apilimod mesylate (USAN)
D08857  Anrukinzumab (USAN)
D09615  Fezakinumab (USAN/INN)
D09897  Enokizumab (USAN/INN)
D09911  Gevokizumab (USAN/INN)
D10902  Afasevikumab (USAN/INN)
D10912  Brazikumab (USAN/INN)
D11127  Tibulizumab (USAN/INN)
D11449  Etokimab (USAN)
D11759  Isunakinra (USAN/INN)
D11999  Itepekimab (USAN/INN); Itepekimab (genetical recombination) (JAN)
D12169  Depemokimab (USAN); Depemokimab (genetical recombination) (JAN)
D12278  Izokibep (USAN/INN)
D12306  Ordesekimab (USAN)
D12370  Lutikizumab (INN)
D12375  Tozorakimab (USAN/INN); Tozorakimab (genetical recombination) (JAN)
D12479  Lusvertikimab (USAN/INN)
D12807  Ziltivekimab (USAN/INN)
D12929  Vamikibart (USAN/INN); Vamikibart (genetical recombination) (JAN)
D12985  Ompekimig (USAN)
D13049  Pacibekitug (USAN/INN)
D13160  Galvokimig (USAN/INN)

Comment
ATC code: L04AC
